xanthohumol biosynthesis

Organisms with evidence: Arabidopsis thaliana, Petunia x hybrida, Rhodopseudomonas palustris CGA009, Hypericum calycinum, Lithospermum erythrorhizon, Sphingomonas sp. SYK6, Petroselinum crispum, Humulus lupulus, Rubus idaeus, Cannabis sativa
Source: MetaCyc

Identifier: PWY-5135
Pathway class: Prenylflavonoid Biosynthesis
Expected taxonomic range: Cannabaceae
Expected taxonomic range: Cannabaceae

Steps:
1. 4-coumarate + coenzyme A + ATP => (E)-4-coumaroyl-CoA + AMP + diphosphate (EC 6.2.1.12; 4-COUMARATE--COA-LIGASE-RXN)
   enzyme: 4-coumarate coenzyme A ligase [Arabidopsis thaliana], encoded by 4CL2 (At3g21240), 4CL1 (At1g51680), 4CL3 (At1g65060), 4CL5
   enzyme: 4-coumarate:CoA ligase [Petunia x hybrida], encoded by CNL (I3PB36); located in peroxisome
   enzyme: 4-coumarate-CoA ligase [Rhodopseudomonas palustris], encoded by couB (Q6N8W6); cofactors: Mg2+
   enzyme: 4-coumarate:CoA ligase [Hypericum calycinum], encoded by CNL (J9ZU73); activated by Mg2+, K+; located in peroxisome
   enzyme: 4-coumarate coenzyme A ligase [Lithospermum erythrorhizon], encoded by LE4CL-1 (Q42879); activated by Mg2+ (allosteric); located in cytosol
   enzyme: 4-coumaroyl-CoA synthetase [Sphingomonas sp. SYK6], encoded by ferA (Q8RR27)
   enzyme: 4-coumarate coenzyme A ligase, gene not recorded
   enzyme: 4-coumarate--CoA ligase [Petroselinum crispum], encoded by 4CL2 (P14913); cofactors: Mg2+
   enzyme: 4-coumarate coenzyme A ligase, gene not recorded; cofactors: Mg2+
2. 3 H+ + (E)-4-coumaroyl-CoA + 3 malonyl-CoA => naringenin chalcone + 3 CO2 + 4 coenzyme A (EC 2.3.1.74; NARINGENIN-CHALCONE-SYNTHASE-RXN)
   enzyme: naringenin chalcone synthase [Arabidopsis thaliana], encoded by CHS (At5g13930)
   enzyme: chalcone synthase, gene not recorded
   enzyme: malonyl-CoA:4-coumaroyl-CoA malonyltransferase (cyclizing) [Humulus lupulus], encoded by CHS (Q9FEY5)
   enzyme: malonyl-CoA:4-coumaroyl-CoA malonyltransferase (cyclizing) [Rubus idaeus], encoded by PKS1 (Q9AU11)
   enzyme: aromatic polyketide synthase [Rubus idaeus], encoded by PKS3 (Q9AU09)
   enzyme: chalcone synthase [Cannabis sativa], encoded by PKS (Q8RVK9)
   enzyme: naringenin-chalcone synthase [Petunia x hybrida], encoded by CHS-A (Q43040)
3. naringenin chalcone + prenyl diphosphate => H+ + desmethylxanthohumol + diphosphate (EC 2.5.1.136; RXN-7820)
   enzyme: naringenin chalcone dimethylallyltransferase [Humulus lupulus], encoded by PT1L (A0A0B5A051); cofactors: Mg2+; located in plastid membrane
4. S-adenosyl-L-methionine + desmethylxanthohumol => S-adenosyl-L-homocysteine + xanthohumol + H+ (EC 2.1.1.338; RXN-7821)
   no enzyme is linked to this step in the database

Genes (14): 4CL2, CNL, couB, 4CL1, LE4CL-1, ferA, 4CL3, 4CL5, CHS, PKS1, PKS3, PKS, CHS-A, PT1L
